Data on one enzyme class from the literature (BRENDA) (part 3 of 3)
Reaction: N-(5-phospho-D-ribosyl)-anthranilate + diphosphate = anthranilate + 5-phospho-alpha-D-ribose 1-diphosphate
Natural substrates and products in Pelodictyon luteolum: anthranilate + 5-phospho-alpha-D-ribose 1-diphosphate -> N-(5-phospho-D-ribosyl)-anthranilate + diphosphate [Schlee 2019]
Metals and ions in Pelodictyon luteolum: Mg2+ (dependent on, 2 mM used in assay conditions) [Schlee 2019]
KM in Pelodictyon luteolum: 0.086 mM for 5-phospho-alpha-D-ribose 1-diphosphate (at pH 7.5 and 25°C) [Schlee 2019]
kcat in Pelodictyon luteolum: 0.28 s-1 for 5-phospho-alpha-D-ribose 1-diphosphate (at pH 7.5 and 25°C) [Schlee 2019]
Subunits in Pelodictyon luteolum: monomer (1 * 39800, calculated from amino acid sequence) [Schlee 2019]
Thermal stability in Pelodictyon luteolum: 49.8 °C (melting temperature) [Schlee 2019]
Cloning in Pelodictyon luteolum: expressed in Escherichia coli M15 cells [Schlee 2019]
Purification in Pelodictyon luteolum: MonoQ column chromatography [Schlee 2019]
Natural substrates and products in Petrotoga mobilis: anthranilate + 5-phospho-alpha-D-ribose 1-diphosphate -> N-(5-phospho-D-ribosyl)-anthranilate + diphosphate [Schlee 2019]
Metals and ions in Petrotoga mobilis: Mg2+ (dependent on, 2 mM used in assay conditions) [Schlee 2019]
KM in Petrotoga mobilis: 0.0021 mM for 5-phospho-alpha-D-ribose 1-diphosphate (at pH 7.5 and 25°C) [Schlee 2019]
kcat in Petrotoga mobilis: 0.25 s-1 for 5-phospho-alpha-D-ribose 1-diphosphate (at pH 7.5 and 25°C) [Schlee 2019]
Molecular weight in Petrotoga mobilis: 78700 Da (calculated from amino acid sequence) [Schlee 2019]
Thermal stability in Petrotoga mobilis: 56.2 °C (melting temperature) [Schlee 2019]
Cloning in Petrotoga mobilis: expressed in Escherichia coli M15 cells [Schlee 2019]
Purification in Petrotoga mobilis: Mono Q column chromatography [Schlee 2019]
Natural substrates and products in Staphylococcus aureus: anthranilate + 5-phospho-alpha-D-ribose 1-diphosphate -> N-(5-phospho-D-ribosyl)-anthranilate + diphosphate [Schlee 2019]
Metals and ions in Staphylococcus aureus: Mg2+ (dependent on, 2 mM used in assay conditions) [Schlee 2019]
KM in Staphylococcus aureus: 0.15 mM for 5-phospho-alpha-D-ribose 1-diphosphate (at pH 7.5 and 25°C) [Schlee 2019]
kcat in Staphylococcus aureus: 0.43 s-1 for 5-phospho-alpha-D-ribose 1-diphosphate (at pH 7.5 and 25°C) [Schlee 2019]
Subunits in Staphylococcus aureus: monomer (1 * 38500, calculated from amino acid sequence) [Schlee 2019]
Thermal stability in Staphylococcus aureus: 44.7 °C (melting temperature) [Schlee 2019]
Cloning in Staphylococcus aureus: expressed in Escherichia coli M15 cells [Schlee 2019]
Purification in Staphylococcus aureus: MonoQ column chromatography [Schlee 2019]
Natural substrates and products in Staphylococcus haemolyticus: anthranilate + 5-phospho-alpha-D-ribose 1-diphosphate -> N-(5-phospho-D-ribosyl)-anthranilate + diphosphate [Schlee 2019]
Metals and ions in Staphylococcus haemolyticus: Mg2+ (dependent on, 2 mM used in assay conditions) [Schlee 2019]
KM in Staphylococcus haemolyticus: 0.116 mM for 5-phospho-alpha-D-ribose 1-diphosphate (at pH 7.5 and 25°C) [Schlee 2019]
kcat in Staphylococcus haemolyticus: 0.42 s-1 for 5-phospho-alpha-D-ribose 1-diphosphate (at pH 7.5 and 25°C) [Schlee 2019]
Subunits in Staphylococcus haemolyticus: monomer (1 * 39400, calculated from amino acid sequence) [Schlee 2019]
Thermal stability in Staphylococcus haemolyticus: 44.8 °C (melting temperature) [Schlee 2019]
Cloning in Staphylococcus haemolyticus: expressed in Escherichia coli M15 cells [Schlee 2019]
Purification in Staphylococcus haemolyticus: MonoQ column chromatography [Schlee 2019]
Natural substrates and products in Hafnia alvei: anthranilate + 5-phospho-alpha-D-ribose 1-diphosphate -> N-(5-phospho-D-ribosyl)-anthranilate + diphosphate (enzyme of tryptophan biosynthesis) [Largen 1975, Edwards 1988]
Substrates and products in Hafnia alvei: anthranilate + 5-phospho-alpha-D-ribose 1-diphosphate -> N-(5-phospho-D-ribosyl)-anthranilate + diphosphate [Largen 1975, Edwards 1988]
Subunits in Hafnia alvei: in some organisms, this enzyme is part of a multifunctional protein together with one or more other components of the system for biosynthesis of tryptophan: EC 4.1.1.48, EC 4.1.3.27, EC 4.2.1.20, EC 5.3.1.24 [Largen 1975]; dimer (2 * 37000, SDS-PAGE) [Edwards 1988]
Molecular weight in Hafnia alvei: 67000 Da (gel filtration) [Largen 1975]; 37000 Da (2 * 37000, SDS-PAGE) [Edwards 1988]; 70000 Da (gel filtration) [Edwards 1988]
Stability in Hafnia alvei: glycerol, 10%, is essential for storage, but it must be replaced by polyethylene glycol to achieve crystals that are not severely temperature dependent and radiation sensitive [Edwards 1988]
Natural substrates and products in Serratia marcescens: anthranilate + 5-phospho-alpha-D-ribose 1-diphosphate -> N-(5-phospho-D-ribosyl)-anthranilate + diphosphate (enzyme of tryptophan biosynthesis) [Largen 1975, Largen 1976]
Substrates and products in Serratia marcescens: anthranilate + 5-phospho-alpha-D-ribose 1-diphosphate -> N-(5-phospho-D-ribosyl)-anthranilate + diphosphate [Largen 1975, Largen 1976]
Specific activity in Serratia marcescens: 4090 µmol/min/mg [Largen 1976]
Subunits in Serratia marcescens: in some organisms, this enzyme is part of a multifunctional protein together with one or more other components of the system for biosynthesis of tryptophan: EC 4.1.1.48, EC 4.1.3.27, EC 4.2.1.20, EC 5.3.1.24 [Largen 1975]; monomer (1 * 43000, SDS-PAGE) [Largen 1976]
Molecular weight in Serratia marcescens: 45000 Da (gel filtration) [Largen 1975, Largen 1976]; 43000 Da (1 * 43000, SDS-PAGE) [Largen 1976]
Natural substrates and products in Thermus thermophilus: anthranilate + 5-phospho-alpha-D-ribose 1-diphosphate -> N-(5-phospho-D-ribosyl)-anthranilate + diphosphate [Kubota 2017]
Inhibitors (-) in Thermus thermophilus: enzyme activity is not affected by the sole addition of SraA, Trp, Ile, Leu or Ser [Kubota 2017]; tryptophan (the enzyme is inhibited by tryptophan only in the presence of increasing amounts of stand-alone RAM domain protein SraA. Tryptophan acts as a specific inhibitor of the enzyme by binding to SraA) [Kubota 2017]
Subunits in Thermus thermophilus: x * 36000, His-tagged enzyme, SDS-PAGE [Kubota 2017]
Cloning in Thermus thermophilus: expressed in Escherichia coli BL21-CodonPlus(DE3)-RIL cells [Kubota 2017]
Purification in Thermus thermophilus: Strep-Tactin column chromatography [Kubota 2017]
Natural substrates and products in Acetomicrobium mobile: anthranilate + 5-phospho-alpha-D-ribose 1-diphosphate -> N-(5-phospho-D-ribosyl)-anthranilate + diphosphate [Schlee 2019]
Metals and ions in Acetomicrobium mobile: Mg2+ (dependent on, 2 mM used in assay conditions) [Schlee 2019]
KM in Acetomicrobium mobile: 0.019 mM for 5-phospho-alpha-D-ribose 1-diphosphate (at pH 7.5 and 25°C) [Schlee 2019]
kcat in Acetomicrobium mobile: 0.00016 s-1 for 5-phospho-alpha-D-ribose 1-diphosphate (at pH 7.5 and 25°C) [Schlee 2019]
Cloning in Acetomicrobium mobile: expressed in Escherichia coli M15 cells [Schlee 2019]
Purification in Acetomicrobium mobile: Mono Q column chromatography [Schlee 2019]
Natural substrates and products in Fructobacillus fructosus: anthranilate + 5-phospho-alpha-D-ribose 1-diphosphate -> N-(5-phospho-D-ribosyl)-anthranilate + diphosphate [Schlee 2019]
Metals and ions in Fructobacillus fructosus: Mg2+ (dependent on, 2 mM used in assay conditions) [Schlee 2019]
KM in Fructobacillus fructosus: 0.371 mM for 5-phospho-alpha-D-ribose 1-diphosphate (at pH 7.5 and 25°C) [Schlee 2019]
kcat in Fructobacillus fructosus: 0.44 s-1 for 5-phospho-alpha-D-ribose 1-diphosphate (at pH 7.5 and 25°C) [Schlee 2019]
Cloning in Fructobacillus fructosus: expressed in Escherichia coli M15 cells [Schlee 2019]
Purification in Fructobacillus fructosus: Mono Q column chromatography [Schlee 2019]
Natural substrates and products in Arabidopsis thaliana: anthranilate + 5-phospho-alpha-D-ribose 1-diphosphate -> N-(5-phospho-D-ribosyl)-anthranilate + diphosphate (the enzyme is required for tryptophan biosynthesis, and is involved, in coordination with several other enzymes, in defense responses of the plant, e.g. in case of pathogen infection or after treatment with acifluorfen) [Denby 2005]
Substrates and products in Arabidopsis thaliana: anthranilate + 5-phospho-alpha-D-ribose 1-diphosphate -> N-(5-phospho-D-ribosyl)-anthranilate + diphosphate [Denby 2005]
Activators (+) in Arabidopsis thaliana: enzyme is upregulated during biotic and abiotic stress [Denby 2005]
Source tissue in Arabidopsis thaliana: leaf [Denby 2005]
Variants in Arabidopsis thaliana: mutant ups1, i.e. underinducer after pathogen and stress 1, shows reduced enzyme expression and is defective in regulation of tryptophan biosynthetic enzymes and in camalexin accumulation, reduced defense against pathogen infection or after treatment with acifluorfen, phenotype and genotype analysis, overview [Denby 2005]
Natural substrates and products in Aeromonas caviae / Morganella morganii / Proteus vulgaris: anthranilate + 5-phospho-alpha-D-ribose 1-diphosphate -> N-(5-phospho-D-ribosyl)-anthranilate + diphosphate (enzyme of tryptophan biosynthesis) [Largen 1975]
Substrates and products in Aeromonas caviae / Morganella morganii / Proteus vulgaris: anthranilate + 5-phospho-alpha-D-ribose 1-diphosphate -> N-(5-phospho-D-ribosyl)-anthranilate + diphosphate [Largen 1975]
Subunits in Aeromonas caviae / Morganella morganii / Proteus vulgaris: in some organisms, this enzyme is part of a multifunctional protein together with one or more other components of the system for biosynthesis of tryptophan: EC 4.1.1.48, EC 4.1.3.27, EC 4.2.1.20, EC 5.3.1.24 [Largen 1975]
Molecular weight in Aeromonas caviae / Morganella morganii / Proteus vulgaris: 67000 Da (gel filtration) [Largen 1975]
Natural substrates and products in Citrobacter freundii / Enterobacter cloacae / Enterobacter cloacae subsp. dissolvens: anthranilate + 5-phospho-alpha-D-ribose 1-diphosphate -> N-(5-phospho-D-ribosyl)-anthranilate + diphosphate (enzyme of tryptophan biosynthesis) [Largen 1975]
Substrates and products in Citrobacter freundii / Enterobacter cloacae / Enterobacter cloacae subsp. dissolvens: anthranilate + 5-phospho-alpha-D-ribose 1-diphosphate -> N-(5-phospho-D-ribosyl)-anthranilate + diphosphate [Largen 1975]
Subunits in Citrobacter freundii / Enterobacter cloacae / Enterobacter cloacae subsp. dissolvens: in some organisms, this enzyme is part of a multifunctional protein together with one or more other components of the system for biosynthesis of tryptophan: EC 4.1.1.48, EC 4.1.3.27, EC 4.2.1.20, EC 5.3.1.24 [Largen 1975]; anthranilate synthase-phosphoribosylanthranilate transferase complex exists in Citrobacter species in all other bacteria examined phosphoribosylanthranilate transferase and anthranilate synthase are separate enzyme molecules [Largen 1975]
Natural substrates and products in Enterobacter liquefaciens / Serratia rubidaea: anthranilate + 5-phospho-alpha-D-ribose 1-diphosphate -> N-(5-phospho-D-ribosyl)-anthranilate + diphosphate (enzyme of tryptophan biosynthesis) [Largen 1975]
Substrates and products in Enterobacter liquefaciens / Serratia rubidaea: anthranilate + 5-phospho-alpha-D-ribose 1-diphosphate -> N-(5-phospho-D-ribosyl)-anthranilate + diphosphate [Largen 1975]
Subunits in Enterobacter liquefaciens / Serratia rubidaea: in some organisms, this enzyme is part of a multifunctional protein together with one or more other components of the system for biosynthesis of tryptophan: EC 4.1.1.48, EC 4.1.3.27, EC 4.2.1.20, EC 5.3.1.24 [Largen 1975]
Molecular weight in Enterobacter liquefaciens / Serratia rubidaea: 45000 Da (gel filtration) [Largen 1975]
Natural substrates and products in Neurospora crassa: anthranilate + 5-phospho-alpha-D-ribose 1-diphosphate -> N-(5-phospho-D-ribosyl)-anthranilate + diphosphate (enzyme of tryptophan biosynthesis) [Wegman 1965]
Substrates and products in Neurospora crassa: anthranilate + 5-phospho-alpha-D-ribose 1-diphosphate -> N-(5-phospho-D-ribosyl)-anthranilate + diphosphate [Wegman 1965]
Specific activity in Neurospora crassa: 16 µmol/min/mg [Wegman 1965]
Purification in Neurospora crassa: partial [Wegman 1965]
Renaturation in Neurospora crassa: reconstitution with indole-3-glycerophosphate synthetase [Wegman 1965]
Natural substrates and products in Corynebacterium glutamicum: anthranilate + 5-phospho-alpha-D-ribose 1-diphosphate -> N-(5-phospho-D-ribosyl)-anthranilate + diphosphate (enzyme of tryptophan biosynthesis) [O'Gara 1995]
Substrates and products in Corynebacterium glutamicum: anthranilate + 5-phospho-alpha-D-ribose 1-diphosphate -> N-(5-phospho-D-ribosyl)-anthranilate + diphosphate [O'Gara 1995]
Inhibitors (-) in Corynebacterium glutamicum: 5-Methyltryptophan (0.32 mM) [O'Gara 1995]; L-tryptophan (0.83 mM) [O'Gara 1995]
Specific activity in Corynebacterium glutamicum: 0.049 µmol/min/mg (wild-type, crude extract) [O'Gara 1995]
Natural substrates and products in Saccharolobus solfataricus P2: anthranilate + 5-phospho-alpha-D-ribose 1-diphosphate -> N-(5-phospho-D-ribosyl)-anthranilate + diphosphate (catalyzes the third step in tryptophan biosynthesis) [Schwab 2011]; anthranilate + 5-phospho-alpha-D-ribose 1-diphosphate -> N-(5-phospho-D-ribosyl)-anthranilate + diphosphate [Schlee 2019]
Substrates and products in Saccharolobus solfataricus P2: anthranilate + 5-phospho-alpha-D-ribose 1-diphosphate -> N-(5-phospho-D-ribosyl)-anthranilate + diphosphate [Schwab 2011]
Natural substrates and products in Pseudomonas putida: N-(5-phospho-D-ribosyl)-anthranilate + diphosphate -> anthranilate + 5-phospho-alpha-D-ribose 1-diphosphate [Kuepper 2015]

Natural substrates and products in Pectobacterium carotovorum ICPB EC153 / Citrobacter freundii NCTC 6021: anthranilate + 5-phospho-alpha-D-ribose 1-diphosphate -> N-(5-phospho-D-ribosyl)-anthranilate + diphosphate (enzyme of tryptophan biosynthesis) [Largen 1975]
Substrates and products in Pectobacterium carotovorum ICPB EC153 / Citrobacter freundii NCTC 6021: anthranilate + 5-phospho-alpha-D-ribose 1-diphosphate -> N-(5-phospho-D-ribosyl)-anthranilate + diphosphate [Largen 1975]
Natural substrates and products in Mycobacterium tuberculosis H37Rv: N-(5-phospho-D-ribosyl)-anthranilate + diphosphate -> anthranilate + 5-phospho-alpha-D-ribose 1-diphosphate [Cookson 2015]
Natural substrates and products in Pseudomonas putida KT 2240: N-(5-phospho-D-ribosyl)-anthranilate + diphosphate -> anthranilate + 5-phospho-alpha-D-ribose 1-diphosphate [Kuepper 2015]
Natural substrates and products in Pelodictyon luteolum DSM270 / Staphylococcus aureus USA300 / Staphylococcus haemolyticus JCSC1435: anthranilate + 5-phospho-alpha-D-ribose 1-diphosphate -> N-(5-phospho-D-ribosyl)-anthranilate + diphosphate [Schlee 2019]

Enzyme: EC 2.4.2.18: anthranilate phosphoribosyltransferase.
Protein in Pelodictyon luteolum: studied in [Schlee 2019]
Names used in Pelodictyon luteolum: AnPRT [Schlee 2019]; TrpD [Schlee 2019]
Protein in Petrotoga mobilis: studied in [Schlee 2019]
Names used in Petrotoga mobilis: AnPRT [Schlee 2019]; TrpD [Schlee 2019]
Protein in Staphylococcus aureus: studied in [Schlee 2019]
Names used in Staphylococcus aureus: AnPRT [Schlee 2019]; TrpD [Schlee 2019]
Protein in Staphylococcus haemolyticus: studied in [Schlee 2019]
Names used in Staphylococcus haemolyticus: AnPRT [Schlee 2019]; TrpD [Schlee 2019]
Protein in Hafnia alvei: studied in [Largen 1975, Edwards 1988]
Names used in Hafnia alvei: in some organisms, this enzyme is part of a multifunctional protein together with one or more other components of the system for biosynthesis of tryptophan (EC 4.1.1.48, EC 4.1.3.27, EC 4.2.1.20, EC 5.3.1.24) [Largen 1975]
Protein in Serratia marcescens: studied in [Largen 1975, Largen 1976]
Names used in Serratia marcescens: in some organisms, this enzyme is part of a multifunctional protein together with one or more other components of the system for biosynthesis of tryptophan (EC 4.1.1.48, EC 4.1.3.27, EC 4.2.1.20, EC 5.3.1.24) [Largen 1975]
Protein in Thermus thermophilus: studied in [Kubota 2017]
Names used in Thermus thermophilus: AnPRT [Kubota 2017]; TTC1491 [Kubota 2017]
Protein in Acetomicrobium mobile: studied in [Schlee 2019]
Names used in Acetomicrobium mobile: AnPRT [Schlee 2019]; TrpD [Schlee 2019]
Protein in Fructobacillus fructosus: studied in [Schlee 2019]
Names used in Fructobacillus fructosus: AnPRT [Schlee 2019]; TrpD [Schlee 2019]
Protein in Arabidopsis thaliana: mutant ups1 [Denby 2005]
Names used in Arabidopsis thaliana: Pat [Denby 2005]; phosphoribosylanthranilate transferase [Denby 2005]
Protein in Aeromonas caviae / Morganella morganii / Proteus vulgaris: studied in [Largen 1975]
Names used in Aeromonas caviae / Morganella morganii / Proteus vulgaris: in some organisms, this enzyme is part of a multifunctional protein together with one or more other components of the system for biosynthesis of tryptophan (EC 4.1.1.48, EC 4.1.3.27, EC 4.2.1.20, EC 5.3.1.24) [Largen 1975]
Protein in Citrobacter freundii / Enterobacter cloacae / Enterobacter cloacae subsp. dissolvens: studied in [Largen 1975]
Names used in Citrobacter freundii / Enterobacter cloacae / Enterobacter cloacae subsp. dissolvens: in some organisms, this enzyme is part of a multifunctional protein together with one or more other components of the system for biosynthesis of tryptophan (EC 4.1.1.48, EC 4.1.3.27, EC 4.2.1.20, EC 5.3.1.24) [Largen 1975]
Protein in Enterobacter liquefaciens / Serratia rubidaea: studied in [Largen 1975]
Names used in Enterobacter liquefaciens / Serratia rubidaea: in some organisms, this enzyme is part of a multifunctional protein together with one or more other components of the system for biosynthesis of tryptophan (EC 4.1.1.48, EC 4.1.3.27, EC 4.2.1.20, EC 5.3.1.24) [Largen 1975]
Protein in Neurospora crassa: studied in [Wegman 1965]
Protein in Corynebacterium glutamicum: wild-type and 5-methyltryptophan resistant mutant [O'Gara 1995]
Protein in Saccharolobus solfataricus P2: trpD (P50384) [Schwab 2011, Mayans 2002, Schlee 2019]
Protein in Pseudomonas putida: studied in [Kuepper 2015]
Names used in Pseudomonas putida: TrpD [Kuepper 2015]
Protein in Mycobacterium tuberculosis H37Rv: trpD (P9WFX5) [Cookson 2015]
Protein in Pseudomonas putida KT 2240: studied in [Kuepper 2015]
Protein in Pelodictyon luteolum DSM270 / Staphylococcus aureus USA300 / Staphylococcus haemolyticus JCSC1435: studied in [Schlee 2019]

References:
[Largen 1975] Largen, M.; Belser, W.L. Tryptophan biosynthetic pathway in the Enterobacteriaceae: some physical properties of the enzymes (1975), J. Bacteriol., 121, 239-249.
[Wegman 1965] Wegman, J.; DeMoss, J.A. The enzymatic conversion of anthranilate to indolylglycerol phosphate in Neurospora crassa (1965), J. Biol. Chem., 240, 3781-3788.
[Largen 1976] Largen, M.; Mills, S.E.; Rowe, J.; Yanofsky, C. Purification, subunit structure and partial amino-acid sequence of anthranilate-5-phosphoribosylpyrophosphate phosphoribosyltransferase from the enteric bacterium Serratia marcescens (1976), Eur. J. Biochem., 67, 31-36.
[Edwards 1988] Edwards, S.E.; Kraut, J.; Xuong, N.; Ashford, V.; Halloran, T.P.; Mills, S.L. Crystallization and purification of the enzyme anthranilate phosphoribosyl transferase (1988), J. Mol. Biol., 203, 523-524.
[O'Gara 1995] O'Gara, J.P.; Dunican, L.K. Mutations in the trpD gene of Corynebacterium glutamicum confer 5-methyltryptophan resistance by encoding a feedback-resistant anthranilate phosphoribosyltransferase (1995), Appl. Environ. Microbiol., 61, 4477-4479.
[Denby 2005] Denby, K.J.; Jason, L.J.; Murray, S.L.; Last, R.L. ups1, an Arabidopsis thaliana camalexin accumulation mutant defective in multiple defence signalling pathways (2005), Plant J., 41, 673-684.
[Schwab 2011] Schwab, T.; Sterner, R. Stabilization of a metabolic enzyme by library selection in Thermus thermophilus (2011), Chembiochem, 12, 1581-1588.
[Mayans 2002] Mayans, O.; Ivens, A.; Nissen, L.J.; Kirschner, K.; Wilmanns, M. Structural analysis of two enzymes catalysing reverse metabolic reactions implies common ancestry (2002), EMBO J., 21, 3245-3254.
[Cookson 2015] Cookson, T.V.; Evans, G.L.; Castell, A.; Baker, E.N.; Lott, J.S.; Parker, E.J. Structures of Mycobacterium tuberculosis anthranilate phosphoribosyltransferase variants reveal the conformational changes that facilitate delivery of the substrate to the active site (2015), Biochemistry, 54, 6082-6092.
[Kuepper 2015] Kuepper, J.; Dickler, J.; Biggel, M.; Behnken, S.; Jaeger, G.; Wierckx, N.; Blank, L.M. Metabolic engineering of Pseudomonas putida KT2440 to produce anthranilate from glucose (2015), Front. Microbiol., 6, 1310.
[Kubota 2017] Kubota, T.; Matsushita, H.; Tomita, T.; Kosono, S.; Yoshida, M.; Kuzuyama, T.; Nishiyama, M. Novel stand-alone RAM domain protein-mediated catalytic control of anthranilate phosphoribosyltransferase in tryptophan biosynthesis in Thermus thermophilus (2017), Extremophiles, 21, 73-83 .
[Schlee 2019] Schlee, S.; Straub, K.; Schwab, T.; Kinateder, T.; Merkl, R.; Sterner, R. Prediction of quaternary structure by analysis of hot spot residues in protein-protein interfaces the case of anthranilate phosphoribosyltransferases (2019), Proteins, 87, 815-825 .